Amnestic State
Organism: Homo sapiens
Source: DisGeNet, disease

Members (17):
APP, AVP, CSF2, GNAI1, GNAI3, GRP, HRH3, IL1A, IL2, IL6, NGF, PDYN, POMC, PREP, SIGMAR1, TAC1, TRH